iJN678: Biotin metabolism
Organism: Synechocystis sp. PCC 6803
3 reactions and 3 genes.

reaction | equation | compartment | EC | gene rule | PMID
DBTS: Dethiobiotin synthase | ATP + CO2 + 7,8-Diaminononanoate ⇌ ADP + Dethiobiotin + 3 H+ + Phosphate | cytosol | 6.3.3.3 | slr0523 | -
BTS4: Biotin synthase | S-Adenosyl-L-methionine + Dethiobiotin + Sulfur → Biotin + 5'-Deoxyadenosine + H+ + L-Methionine | cytosol | 2.8.1.6 | bioB | -
AOXSr: 8-amino-7-oxononanoate synthase | L-Alanine + H+ + Pimeloyl-CoA ⇌ 8-Amino-7-oxononanoate + CO2 + CoA | cytosol | 2.3.1.47 | bioF | -

Genes: bioB, slr0523, bioF